One subsystem of OptFlux repository model iHZ565, a genome-scale metabolic model of Sinorhizobium meliloti 1021: 39 reactions and 21 genes.

1. acetyl-CoA carboxylase, reversible reaction, EC 6.4.1.2
   Acetyl-CoA [cytosol] + ATP [cytosol] + Bicarbonate [cytosol] <=> ADP [cytosol] + H+ [cytosol] + Malonyl CoA C24H33N7O19P3S + Phosphate [cytosol]
   Genes: (SMc00690) and (SMc01344) and (SMc01345) and (SMc02764)

2. Malonyl-CoA-ACP transacylase, EC 2.3.1.39
   acyl carrier protein [cytosol] + Malonyl CoA C24H33N7O19P3S <=> CoA [cytosol] + Malonyl-[acyl-carrier protein]
   Genes: SMc00571

3. 3-oxoacyl-[acyl-carrier-protein] synthase (n-C16:0), EC 2.3.1.41
   H+ [cytosol] + Malonyl-[acyl-carrier protein] + Myristoyl-ACP (n-C14:0ACP) [cytosol] => 3-Oxohexadecanoyl-[acyl-carrier protein] [cytosol] + acyl carrier protein [cytosol] + CO2 [cytosol]
   Genes: (SMc00327) or (SMa0853) or (SMc00574) or (SMc04273) or (SMc04275)

4. 3-oxoacyl-[acyl-carrier-protein] reductase (n-C16:0), EC 1.1.1.100
   3-Oxohexadecanoyl-[acyl-carrier protein] + H+ + NADPH <=> R-3-hydroxypalmitoyl-[acyl-carrier protein] + NADP+  (cytosol)
   Genes: (SM_b20493) or (SMa0854) or (SMa0959) or (SMc01157) or (SMc00572)

5. 3-hydroxyacyl-[acyl-carrier-protein] dehydratase (n-C16:0), EC 4.2.1.-
   R-3-hydroxypalmitoyl-[acyl-carrier protein] => H2O + trans-Hexadec-2-enoyl-[acyl-carrier protein]  (cytosol)
   Genes: (SMc02092) or (SMc04277)

6. enoyl-[acyl-carrier-protein] reductase (NADPH) (n-C16:0), EC 1.3.1.10
   H+ + NADPH + trans-Hexadec-2-enoyl-[acyl-carrier protein] => NADP+ + Palmitoyl-ACP (n-C16:0ACP)  (cytosol)
   Genes: (SMc00005) and (SMc00326)

7. fatty-acyl-ACP hydrolase, EC 3.1.2.14
   H2O + Palmitoyl-ACP (n-C16:0ACP) <=> acyl carrier protein + H+ + Hexadecanoate (n-C16:0)  (cytosol)
   Genes: SMc02273

8. Acetyl-CoA ACP transacylase, EC 2.3.1.41
   acyl carrier protein + Acetyl-CoA <=> Acetyl-ACP + CoA  (cytosol)
   Genes: SMc01785

9. beta-ketoacyl-ACP synthase, EC 2.3.1.41
   Acetyl-ACP [cytosol] + H+ [cytosol] + Malonyl-[acyl-carrier protein] => acyl carrier protein [cytosol] + Acetoacetyl-ACP [cytosol] + CO2 [cytosol]
   Genes: (SMc00327) or (SMc01785) or (SMa0853) or (SMc00574) or (SMc04273) or (SMc04275)

10. 3-oxoacyl-[acyl-carrier-protein] reductase (n-C4:0), EC 1.1.1.100
   Acetoacetyl-ACP + H+ + NADPH <=> (3R)-3-Hydroxyacyl-[acyl-carrier protein] + NADP+  (cytosol)
   Genes: (SM_b20493) or (SMa0854) or (SMa0959) or (SMc01157) or (SMc00572)

11. 3-hydroxyacyl-[acyl-carrier-protein] dehydratase (n-C4:0), EC 4.2.1.-
   (3R)-3-Hydroxyacyl-[acyl-carrier protein] => But-2-enoyl-[acyl-carrier protein] + H2O  (cytosol)
   Genes: (SMc02092) or (SMc04277)

12. enoyl-[acyl-carrier-protein] reductase (NADPH) (n-C4:0), EC 1.3.1.10
   But-2-enoyl-[acyl-carrier protein] + H+ + NADPH => Butyryl-ACP (n-C4:0ACP) + NADP+  (cytosol)
   Genes: (SMc00005) and (SMc00326)

13. 3-oxoacyl-[acyl-carrier-protein] synthase (n-C6:0), EC 2.3.1.41
   Butyryl-ACP (n-C4:0ACP) [cytosol] + H+ [cytosol] + Malonyl-[acyl-carrier protein] => 3-Oxohexanoyl-[acyl-carrier protein] [cytosol] + acyl carrier protein [cytosol] + CO2 [cytosol]
   Genes: (SMc00327) or (SMa0853) or (SMc00574) or (SMc04273) or (SMc04275)

14. 3-oxoacyl-[acyl-carrier-protein] reductase (n-C6:0), EC 1.1.1.100
   3-Oxohexanoyl-[acyl-carrier protein] + H+ + NADPH <=> (R)-3-Hydroxyhexanoyl-[acyl-carrier protein] + NADP+  (cytosol)
   Genes: (SM_b20493) or (SMa0854) or (SMa0959) or (SMc01157) or (SMc00572)

15. 3-hydroxyacyl-[acyl-carrier-protein] dehydratase (n-C6:0), EC 4.2.1.-
   (R)-3-Hydroxyhexanoyl-[acyl-carrier protein] => H2O + trans-Hex-2-enoyl-[acyl-carrier protein]  (cytosol)
   Genes: (SMc02092) or (SMc04277)

16. enoyl-[acyl-carrier-protein] reductase (NADPH) (n-C6:0), EC 1.3.1.10
   H+ + NADPH + trans-Hex-2-enoyl-[acyl-carrier protein] => Hexanoyl-ACP (n-C6:0ACP) + NADP+  (cytosol)
   Genes: (SMc00005) and (SMc00326)

17. 3-oxoacyl-[acyl-carrier-protein] synthase (n-C8:0), EC 2.3.1.41
   H+ [cytosol] + Hexanoyl-ACP (n-C6:0ACP) [cytosol] + Malonyl-[acyl-carrier protein] => 3-Oxooctanoyl-[acyl-carrier protein] [cytosol] + acyl carrier protein [cytosol] + CO2 [cytosol]
   Genes: (SMc00327) or (SMa0853) or (SMc00574) or (SMc04273) or (SMc04275)

18. 3-oxoacyl-[acyl-carrier-protein] reductase (n-C8:0), EC 1.1.1.100
   3-Oxooctanoyl-[acyl-carrier protein] + H+ + NADPH <=> (R)-3-Hydroxyoctanoyl-[acyl-carrier protein] + NADP+  (cytosol)
   Genes: (SM_b20493) or (SMa0854) or (SMa0959) or (SMc01157) or (SMc00572)

19. 3-hydroxyacyl-[acyl-carrier-protein] dehydratase (n-C8:0), EC 4.2.1.-
   (R)-3-Hydroxyoctanoyl-[acyl-carrier protein] => H2O + trans-Oct-2-enoyl-[acyl-carrier protein]  (cytosol)
   Genes: (SMc02092) or (SMc04277)

20. enoyl-[acyl-carrier-protein] reductase (NADPH) (n-C8:0), EC 1.3.1.10
   H+ + NADPH + trans-Oct-2-enoyl-[acyl-carrier protein] => NADP+ + Octanoyl-ACP (n-C8:0ACP)  (cytosol)
   Genes: (SMc00005) and (SMc00326)

21. 3-oxoacyl-[acyl-carrier-protein] synthase (n-C10:0), EC 2.3.1.41
   H+ [cytosol] + Malonyl-[acyl-carrier protein] + Octanoyl-ACP (n-C8:0ACP) [cytosol] => 3-Oxodecanoyl-[acyl-carrier protein] [cytosol] + acyl carrier protein [cytosol] + CO2 [cytosol]
   Genes: (SMc00327) or (SMa0853) or (SMc00574) or (SMc04273) or (SMc04275)

22. 3-oxoacyl-[acyl-carrier-protein] reductase (n-C10:0), EC 1.1.1.100
   3-Oxodecanoyl-[acyl-carrier protein] + H+ + NADPH <=> (R)-3-Hydroxydecanoyl-[acyl-carrier protein] + NADP+  (cytosol)
   Genes: (SM_b20493) or (SMa0854) or (SMa0959) or (SMc01157) or (SMc00572)

23. 3-hydroxyacyl-[acyl-carrier-protein] dehydratase (n-C10:0), EC 4.2.1.-
   (R)-3-Hydroxydecanoyl-[acyl-carrier protein] => H2O + trans-Dec-2-enoyl-[acyl-carrier protein]  (cytosol)
   Genes: (SMc02092) or (SMc04277)

24. enoyl-[acyl-carrier-protein] reductase (NADPH) (n-C10:0), EC 1.3.1.10
   H+ + NADPH + trans-Dec-2-enoyl-[acyl-carrier protein] => Decanoyl-ACP (n-C10:0ACP) + NADP+  (cytosol)
   Genes: (SMc00005) and (SMc00326)

25. 3-oxoacyl-[acyl-carrier-protein] synthase (n-C12:0), EC 2.3.1.41
   Decanoyl-ACP (n-C10:0ACP) [cytosol] + H+ [cytosol] + Malonyl-[acyl-carrier protein] => 3-Oxododecanoyl-[acyl-carrier protein] [cytosol] + acyl carrier protein [cytosol] + CO2 [cytosol]
   Genes: (SMc00327) or (SMa0853) or (SMc00574) or (SMc04273) or (SMc04275)

26. 3-oxoacyl-[acyl-carrier-protein] reductase (n-C12:0), EC 1.1.1.100
   3-Oxododecanoyl-[acyl-carrier protein] + H+ + NADPH <=> (R)-3-Hydroxydodecanoyl-[acyl-carrier protein] + NADP+  (cytosol)
   Genes: (SM_b20493) or (SMa0854) or (SMa0959) or (SMc01157) or (SMc00572)

27. 3-hydroxyacyl-[acyl-carrier-protein] dehydratase (n-C12:0), EC 4.2.1.-
   (R)-3-Hydroxydodecanoyl-[acyl-carrier protein] => H2O + trans-Dodec-2-enoyl-[acyl-carrier protein]  (cytosol)
   Genes: (SMc02092) or (SMc04277)

28. enoyl-[acyl-carrier-protein] reductase (NADH) (n-C12:0), EC 1.3.1.10
   H+ + NADH + trans-Dodec-2-enoyl-[acyl-carrier protein] => Dodecanoyl-ACP (n-C12:0ACP) + NAD+  (cytosol)
   Genes: (SMc00005) and (SMc00326)

29. 3-oxoacyl-[acyl-carrier-protein] synthase (n-C14:0), EC 2.3.1.41
   Dodecanoyl-ACP (n-C12:0ACP) [cytosol] + H+ [cytosol] + Malonyl-[acyl-carrier protein] => 3-Oxotetradecanoyl-[acyl-carrier protein] [cytosol] + acyl carrier protein [cytosol] + CO2 [cytosol]
   Genes: (SMc00327) or (SMa0853) or (SMc00574) or (SMc04273) or (SMc04275)

30. 3-oxoacyl-[acyl-carrier-protein] reductase (n-C14:0), EC 1.1.1.100
   3-Oxotetradecanoyl-[acyl-carrier protein] + H+ + NADPH <=> (R)-3-Hydroxytetradecanoyl-[acyl-carrier protein] + NADP+  (cytosol)
   Genes: (SM_b20493) or (SMa0854) or (SMa0959) or (SMc01157) or (SMc00572)

31. 3-hydroxyacyl-[acyl-carrier-protein] dehydratase (n-C14:0), EC 4.2.1.-
   (R)-3-Hydroxytetradecanoyl-[acyl-carrier protein] => H2O + trans-Tetradec-2-enoyl-[acyl-carrier protein]  (cytosol)
   Genes: (SMc02092) or (SMc04277)

32. enoyl-[acyl-carrier-protein] reductase (NADH) (n-C14:0), EC 1.3.1.10
   H+ + NADH + trans-Tetradec-2-enoyl-[acyl-carrier protein] => Myristoyl-ACP (n-C14:0ACP) + NAD+  (cytosol)
   Genes: (SMc00005) and (SMc00326)

33. enoyl-[acyl-carrier-protein] reductase (NADPH) (n-C14:0), EC 1.3.1.10
   H+ + NADPH + trans-Tetradec-2-enoyl-[acyl-carrier protein] => Myristoyl-ACP (n-C14:0ACP) + NADP+  (cytosol)
   Genes: (SMc00005) and (SMc00326)

34. enoyl-[acyl-carrier-protein] reductase (NADPH) (n-C12:0), EC 1.3.1.10
   H+ + NADPH + trans-Dodec-2-enoyl-[acyl-carrier protein] => Dodecanoyl-ACP (n-C12:0ACP) + NADP+  (cytosol)
   Genes: (SMc00005) and (SMc00326)

35. enoyl-[acyl-carrier-protein] reductase (NADH) (n-C10:0), EC 1.3.1.10
   H+ + NADH + trans-Dec-2-enoyl-[acyl-carrier protein] => Decanoyl-ACP (n-C10:0ACP) + NAD+  (cytosol)
   Genes: (SMc00005) and (SMc00326)

36. enoyl-[acyl-carrier-protein] reductase (NADH) (n-C8:0), EC 1.3.1.10
   H+ + NADH + trans-Oct-2-enoyl-[acyl-carrier protein] => NAD+ + Octanoyl-ACP (n-C8:0ACP)  (cytosol)
   Genes: (SMc00005) and (SMc00326)

37. enoyl-[acyl-carrier-protein] reductase (NADH) (n-C6:0), EC 1.3.1.10
   H+ + NADH + trans-Hex-2-enoyl-[acyl-carrier protein] => Hexanoyl-ACP (n-C6:0ACP) + NAD+  (cytosol)
   Genes: (SMc00005) and (SMc00326)

38. enoyl-[acyl-carrier-protein] reductase (NADH) (n-C4:0), EC 1.3.1.10
   But-2-enoyl-[acyl-carrier protein] + H+ + NADH => Butyryl-ACP (n-C4:0ACP) + NAD+  (cytosol)
   Genes: (SMc00005) and (SMc00326)

39. enoyl-[acyl-carrier-protein] reductase (NADH) (n-C16:0), EC 1.3.1.10
   H+ + NADH + trans-Hexadec-2-enoyl-[acyl-carrier protein] => NAD+ + Palmitoyl-ACP (n-C16:0ACP)  (cytosol)
   Genes: (SMc00005) and (SMc00326)

Genes: SM_b20493, SMa0854, SMa0959, SMc01157, SMc00572, SMc00005, SMc00326, SMc02092, SMc04277, SMc00327, SMa0853, SMc00574, SMc04273, SMc04275, SMc01785, SMc00571, SMc02273, SMc00690, SMc01344, SMc01345, SMc02764

Subsystem: Fatty Acid Biosynthesis